Organism: Homo sapiens
General function: Involved in metal ion binding
Specific function: Metallothioneins have a high content of cysteine residues that bind various heavy metals; these proteins are transcriptionally regulated by both heavy metals and glucocorticoids
Domains: Metallothio (PF00131)

## Associated metabolites
Cadmium

## Gene Ontology
Function: ion binding; cation binding; metal ion binding; binding

## References
PMID 15489334, PMID 3785191

Protein: Metallothionein-1B (gene MT1B, UniProt P07438, HMDBP10893, locus 16q13); also called MT-1B, MT-IB, Metallothionein-IB